# CDT1
Organism: Homo sapiens

Complexes listed under this subunit:
1. Idas-Geminin-Cdt1 complex: MCIDAS, GMNN, CDT1 [CORUM; PMID 24064211]
2. Cdt1-Geminin complex: GMNN x4, CDT1 x2 [CORUM, ComplexPortal, PDB, hu.MAP2; PMID 29243212, 14755292, 19906994; PDB:2wvr]